MNXR105683: Y+LAT2 Utilized transport

Reaction: L-proline [side 1] + Na(+) [side 2] + L-tryptophan [side 2] = L-proline [side 2] + Na(+) [side 1] + L-tryptophan [side 1]
Mass and charge balanced. Transport between compartments.
Compounds:
- L-proline (MNXM114; chebi:60039), C5H9NO2, charge 0, SMILES O=C([O-])[C@@H]1CCC[NH2+]1
- Na(+) (MNXM27; chebi:29101), Na, charge 1, SMILES [Na+]
- L-tryptophan (MNXM741553; chebi:57912), C11H12N2O2, charge 0, SMILES [NH3+][C@@H](CC1=CNC2=C1C=CC=C2)C(=O)[O-]

The same reaction in each source database:
- BiGG r1756 (Y+LAT2 Utilized transport): Sodium [cytosol] + L-Tryptophan [cytosol] + L-Proline [extracellular] = L-Proline [cytosol] + Sodium [extracellular] + L-Tryptophan [extracellular]
- VMH r1756: Sodium [extracellular] + L-proline [cytosol] + L-tryptophan [extracellular] => Sodium [cytosol] + L-tryptophan [cytosol] + L-proline [extracellular]
